iEC1368_DH5a: Pyruvate metabolism
Organism: Escherichia coli DH5[alpha]
11 reactions and 40 genes.
The model file names no subsystems; reactions are grouped by the subsystem or pathway that their identifiers have in BiGG, VMH, KEGG or MetaCyc, so a group may be only a fragment of its pathway.

- Acetate + ATP ⇌ Acetyl phosphate + ADP in the cytosol. Acetate kinase (EC 2.7.2.15, 2.7.2.1), encoded by TdcD or AckA or PurT.
- Acetyl-CoA + Phosphate ⇌ Acetyl phosphate + CoA in the cytosol. Phosphotransacetylase (EC 2.3.1.8), encoded by Pta or EutD.
- Acetate + ATP + CoA → Acetyl-CoA + AMP + Diphosphate in the cytosol. Acetyl-CoA synthetase (EC 6.2.1.1), encoded by Acs.
- Acetaldehyde + CoA + NAD+ ⇌ Acetyl-CoA + H+ + NADH in the cytosol. Acetaldehyde dehydrogenase (acetylating) (EC 1.2.1.10), encoded by MhpF or AdhE.
- CoA + 2 Flavodoxin semi oxidized + Pyruvate ⇌ Acetyl-CoA + CO2 + 2 Flavodoxin reduced + H+ in the cytosol. Pyruvate synthase, encoded by (FldA and YdbK) or (FldB and YdbK).
- Ethanol + NAD+ ⇌ Acetaldehyde + H+ + NADH in the cytosol. Alcohol dehydrogenase (ethanol) (EC 1.1.1.71, 1.1.1.1), encoded by AdhP or AdhE or FrmA.
- D-Lactate + NAD+ ⇌ H+ + NADH + Pyruvate in the cytosol. D-lactate dehydrogenase (EC 1.1.1.28), encoded by Dld or LdhA.
- CoA + Pyruvate → Acetyl-CoA + Formate in the cytosol. Pyruvate formate lyase (EC 2.3.1.54), encoded by (PflA and PflB) or (PflA and TdcE) or (PflD and PflC) or ((PflA and PflB) and YfiD).
- Formate + H+ → CO2 + Hydrogen in the cytosol. Formate-hydrogen lyase, encoded by (FdhF and (HyfA and HyfB and HyfC and HyfD and HyfE and HyfF and HyfG and HyfH and HyfI and HyfJ)) or (FdhF and (HycG and HycF and HycE and HycD and HycC and HycB)). Closed in the default model.
- H+ + Pyruvate → Acetaldehyde + CO2 in the cytosol. Pyruvate decarboxylase (EC 4.1.1.1), encoded by YgdH.
- H+ + Oxaloacetate → CO2 + Pyruvate in the cytosol. Oxaloacetate decarboxylase (EC 4.1.1.3, 1.1.1.38, 1.1.1.40), encoded by Eda.

Genes: MhpF, AdhE, TdcD, AckA, PurT, Acs, AdhP, FrmA, FdhF, HyfA, HyfB, HyfC, HyfD, HyfE, HyfF, HyfG, HyfH, HyfI, HyfJ, HycG, HycF, HycE, HycD, HycC, HycB, Dld, LdhA, Eda, PflA, PflB, TdcE, PflD, PflC, YfiD, FldA, YdbK, FldB, Pta, EutD, YgdH